Pathway figure: Role of ATR- or ATM-dependent modulation of WRN function in promoting correct recovery from replication arrest
Paper: The Werner syndrome protein: linking the replication checkpoint response to genome stability. Pietro Pichierri, et al. Aging (Albany NY). 2011 Mar;3(3):311-318. PMC3091524, Figure 3
Text mining of the figure suggests these Homo sapiens genes: ATRIP, WRN, ATR, TOPBP1, ATM, RAD51

Caption: In response to replication fork stalling, the ATR-ATRIP and 9.1.1 complexes are independently loaded at RPA-bound ssDNA regions to activate the replication checkpoint. Early after checkpoint activation, WRN is recruited to fork stalling sites through its interaction with RAD1, a subunit of the 9.1.1 complex. This stage corresponds to formation of WRN foci, which co-localise with RPA. After 9.1.1-dependent relocalisation in foci, WRN is phosphorylated by ATR in a manner that could be dependent on TopBP1. Phosphorylation of WRN by ATR is instrumental for preventing DSBs accumulation at stalled forks and and ensuring faithful recovery of replication forks. Degeneration of the stalled forks into breakage, such as in the absence of ATR phosphorylation of WRN, can cause the activation of an alternative pathway: in this case, ATM-dependent phosphorylation promotes de-localization of WRN from collapsed forks to prepare the way for RAD51-mediated replication recovery, which is also dependent on RAD51 phosphorylation by CHK1.
